MNXR122609: RXN-9054.c

Reaction: S-adenosyl-L-homocysteine (MNXM1102167) + 2',7-Dihydroxy-4',5'-dimethoxyisoflavone (MNXM8033) = S-adenosyl-L-methionine (MNXM1363767) + calycosin (MNXM1815)
Not balanced or not checked.

The same reaction in each source database:
- MetaCyc RXN-9054: S-adenosyl-L-methionine + calycosin => 2',7-dihydroxy-4',5'-dimethoxyisoflavone + S-adenosyl-L-homocysteine
- ModelSEED rxn25333 (RXN-9054.c): S-Adenosyl-L-methionine + Calycosin = S-Adenosyl-homocysteine + 2',7-dihydroxy-4',5'-dimethoxyisoflavone
